Depletion of Mdig Changes Proteomic Profiling in Triple Negative Breast Cancer Cells
Depletion of Mdig Changes Proteomic Profiling in Triple Negative Breast Cancer Cells. Chitra Thakur, et al. Biomedicines. 2022 Aug;10(8):2021. PMC9405604, F3

Canonical pathways identified by Ingenuity Pathway Analysis (A), Illustrated are the top five canonical pathways (p < 0.05) based on 904 differentially expressed proteins in the mdig KO vs. WT MDA-MB-231 cells. (B), Canonical pathway analysis revealed the eukaryotic initiation factor 2 signaling pathway among the topmost canonical pathways enriched upon mdig KO. The EIF2 Signaling has been elaborated by showing the upregulated and downregulated proteins and their cellular localization. Nodes represent molecules in a pathway, whereas the biological relationship between nodes is represented by a line (edge). Edges are supported by at least one reference in the Ingenuity Knowledge Base. The intensity of color in a node indicates the degree of up (red) or down (green) regulation.
